Organism: Bos taurus
Type: enzyme
General function: Involved in calcium ion binding
Specific function: Regulatory subunit of the voltage-gated calcium channel that gives rise to L-type calcium currents (PubMed:10684870). Increases CACNA1B peak calcium current and shifts the voltage dependencies of channel activation and inactivation (PubMed:10684870). Increases CACNA1C peak calcium current and shifts the voltage dependencies of channel activation and inactivation (By similarity).

Associated metabolites:
Calcium

Protein: Voltage-dependent L-type calcium channel subunit beta-3 (gene CACNB3, UniProt Q9MZL3, BMDBP02790)